Pcdhga11 (MGI:MGI:1935228)
Organism: Mus musculus
Type: Gene Ontology causal activity model

Annotated activities:
- Pcdhga11 has no recorded molecular function [no data found: GO_REF:0000015]
Other statements:
- Pcdhga11 (located in membrane) [direct assay: PMID 15347688]